Type: protein
Organism: Homo sapiens

Curated causal relations that act on it:
TGFA (Protransforming growth factor alpha) stabilizes [this protein] by binding.
  Evidence (PMID 18757723; Homo sapiens, HEK-293 cell): Here, we show that Naked2 is a short-lived protein with a half-life of 60 min caused by its rapid ubiquitin-mediated proteasomal degradation. Overexpression of TGF-alpha stabilizes Naked2 protein in an EGF receptor (EGFR)-independent manner; a physical interaction between the cytoplasmic tail of TGF-alpha and Naked2 is necessary and sufficient for this protection. We have identified a RING finger protein, AO7/RNF25, as a ubiquitin ligase for Naked2, and we have shown that overexpression of TGF-alpha reduces binding of AO7 to Naked2.

PKA (protein family: PRKACA, PRKACG, PRKACB) stabilizes [this protein] by phosphorylation at Ser223 (SAHVRRPsTDPQPCS).
  Evidence (PMID 30941853; Homo sapiens, HEK-293 cell; done): VIP and PGE2 rapidly activate protein kinase A (PKA) that then phosphorylates [this protein] at Ser-223, a process that is facilitated by the molecular scaffold A-kinase anchoring protein 12 (AKAP12). This phosphorylation stabilized [this protein], ensuring efficient cell-surface delivery of TGFα and increased EGFR activation.

RNF25 (E3 ubiquitin-protein ligase RNF25) destabilizes [this protein] by polyubiquitination.
  Evidence (PMID 18757723; Homo sapiens, HEK-293 cell): Here, we show that Naked2 is a short-lived protein with a half-life of 60 min caused by its rapid ubiquitin-mediated proteasomal degradation. Overexpression of TGF-alpha stabilizes Naked2 protein in an EGF receptor (EGFR)-independent manner; a physical interaction between the cytoplasmic tail of TGF-alpha and Naked2 is necessary and sufficient for this protection. We have identified a RING finger protein, AO7/RNF25, as a ubiquitin ligase for Naked2, and we have shown that overexpression of TGF-alpha reduces binding of AO7 to Naked2.

Regulated entity: NKD2
Identifier: Q969F2
Protein name: Protein naked cuticle homolog 2